MNXR185309: reaction in the MetaNetX namespace

Reaction: PltL-L-proline + diphosphate + AMP = L-proline + ATP + ACP
Not balanced or not checked.
Compounds:
- PltL-L-proline (MNXM1091446; seedM:cpd36887), C19H34N4O9PS*2, charge 1, SMILES [*][NH2+][C@@H](COP(=O)([O-])OCC(C)(C)[C@@H](O)C(=O)NCCC(=O)NCCSC(=O)[C@@H]1CCC[NH2+]1)C([*])=O
- diphosphate (MNXM11; chebi:33019), HO7P2, charge -3, SMILES [H]OP(=O)([O-])OP(=O)([O-])[O-]
- AMP (MNXM728294; chebi:456215), C10H12N5O7P, charge -2, SMILES NC1=NC=NC2=C1N=CN2[C@@H]1O[C@H](COP(=O)([O-])[O-])[C@@H](O)[C@H]1O
- L-proline (MNXM114; chebi:60039), C5H9NO2, charge 0, SMILES O=C([O-])[C@@H]1CCC[NH2+]1
- ATP (MNXM3; chebi:30616), C10H12N5O13P3, charge -4, SMILES NC1=NC=NC2=C1N=CN2[C@@H]1O[C@H](COP(=O)([O-])OP(=O)([O-])OP(=O)([O-])[O-])[C@@H](O)[C@H]1O
- ACP (MNXM740696; seedM:cpd11493)

The same reaction in each source database:
- ModelSEED rxn43689: ATP + L-Proline + ACP = PPi + AMP + PltL-L-proline
